AHR (aryl hydrocarbon receptor)
Homo sapiens, HTRIdb

Content: experimentally verified transcription factor binding to human genes, grouped by technique and paper

Chromatin Immunoprecipitation, PMID 17785579 (2):
CYP1A2 CYP1B1

Chromatin Immunoprecipitation, PMID 20950586 (1):
- SOS1 (SOS Ras/Rac guanine nucleotide exchange factor 1)

Electrophoretic Mobility Shift Assay, PMID 10478842 (1):
FOS

Electrophoretic Mobility Shift Assay, PMID 9466822 (1):
- UGT1A6 (UDP glucuronosyltransferase family 1 member A6)

Electrophoretic Mobility Shift Assay, PMID 9698073 (1):
- CYP1A1 (cytochrome P450 family 1 subfamily A member 1)
